CACNA1F (Homo sapiens): relations recorded in Comparative Toxicogenomics Database
This database curates links between chemicals and genes. Its gene-to-gene pairs are inferred by rule, often only because both genes are linked to the same chemical, so the cited papers may not show a direct effect.

CACNA1F has its expression controlled by PON1 [PMID 21673326].
CACNA1F is affected by BKM120 [PMID 36139627]; Vanadium [PMID 19000753]; aflatoxin B1 [PMID 30157460]; benzo[a]pyrene [PMID 30157460]; bisphenol A [PMID 28505145, 31601247]; ethylparaben [PMID 37690743]; sotorasib [PMID 36139627]; trametinib [PMID 36139627]; valproic acid [PMID 29154799].